RECQL5 (Homo sapiens): relations recorded in Comparative Toxicogenomics Database

RECQL5 is affected by 17alpha-ethynylestradiol [PMID 18936297]; 2,2',5,5'-tetrachlorobiphenyl [PMID 36804509]; 4,4'-sulfonyldiphenol [PMID 31601247]; 5-aza-2'-deoxycytidine [PMID 19194470]; Aflatoxin B2 alpha [PMID 30157460]; FR900359 [PMID 37730182]; N(alpha)-methyl-L-tryptophan [PMID 31054353]; Selenium [PMID 19244175]; acrylamide [PMID 32763439]; aflatoxin B1 [PMID 27153756]; benzo[a]pyrene [PMID 27901495, 30157460]; benzo[a]pyrene diol epoxide I [PMID 34454013]; benzo[e]pyrene [PMID 30157460]; caffeine [PMID 35688186]; coumarin [PMID 35688186]; cyclosporin A [PMID 22147139]; cytarabine [PMID 19194470]; doxorubicin [PMID 29803840]; fulvestrant [PMID 31601247]; leflunomide [PMID 28988120]; methapyrilene [PMID 30157460]; methylmercury chloride [PMID 28001369]; pentanal [PMID 26079696]; sunitinib [PMID 31533062]; valproic acid [PMID 25979313].